A KEGG ortholog group

Pathways
* Cytokine-cytokine receptor interaction (map04060)
* Viral protein interaction with cytokine and cytokine receptor (map04061)
* FoxO signaling pathway (map04068)
* Efferocytosis (map04148)
* C-type lectin receptor signaling pathway (map04625)
* JAK-STAT signaling pathway (map04630)
* T cell receptor signaling pathway (map04660)
* Intestinal immune network for IgA production (map04672)
* Pertussis (map05133)
* Yersinia infection (map05135)
* Leishmaniasis (map05140)
* Chagas disease (map05142)
* African trypanosomiasis (map05143)
* Malaria (map05144)
* Toxoplasmosis (map05145)
* Amoebiasis (map05146)
* Staphylococcus aureus infection (map05150)
* Tuberculosis (map05152)
* Asthma (map05310)
* Autoimmune thyroid disease (map05320)
* Inflammatory bowel disease (map05321)
* Systemic lupus erythematosus (map05322)
* Allograft rejection (map05330)

Diseases
* Allograft rejection (H00083)
* Graft-versus-host disease (H00084)
* Rheumatoid arthritis (H00630)
* Inflammatory bowel disease (IBD) (H01227)
* Ulcerative colitis (H01466)
* HIV infection (H01563)

Functional classification
* KEGG Orthology (KO) > Brite Hierarchies > Protein families: signaling and cellular processes > Cytokines and neuropeptides
* KEGG Orthology (KO) > Brite Hierarchies > Protein families: signaling and cellular processes > Glycosaminoglycan binding proteins
* Cytokines and neuropeptides > Cytokines > Interleukins
* Glycosaminoglycan binding proteins > Heparan sulfate / Heparin > Cytokines

Name of this ortholog: interleukin 10
KEGG ortholog K05443
Symbol: IL10, CSIF

Genes in model organisms
* Homo sapiens (human): IL10
* Mus musculus (house mouse): Il10
* Rattus norvegicus (rat): Il10
* Danio rerio (zebrafish): il10

Cross-references
* GO: 0005141

References
* Moore KW et al. Homology of cytokine synthesis inhibitory factor (IL-10) to the Epstein-Barr virus gene BCRFI. Science 248:1230-4 (1990) PMID:2161559
